Potential pathways of exercise training to improve pulmonary function
Lung transcriptomics reveals the underlying mechanism by which aerobic training enhances pulmonary function in chronic obstructive pulmonary disease. Jian Li, et al. BMC Pulm Med. 2024;24(NA). PMC10964526, F8

The potential pathways of exercise training to improve pulmonary function. Aerobic exercise may improve COPD respiratory dysfunction by regulating the body’s inflammatory response and metabolism. Multiple pathways, including MAPK signaling pathway, p53 signaling pathway, and PI3K-Akt signaling pathway, might be involved

Text mining of the figure suggests these Homo sapiens genes: USP44, FOXP3, TRPM8, CCL3, MTOR
